Left side:
- L-valine [L-valine zwitterion]: CHEBI:57762; formula C5H11NO2, charge 0; SMILES CC(C)[C@H]([NH3+])C(=O)[O-]
- glyoxylate: CHEBI:36655; formula C2HO3, charge -1; SMILES O=CC(=O)[O-]
Right side:
- 3-methyl-2-oxobutanoate: CHEBI:11851; formula C5H7O3, charge -1; SMILES CC(C)C(=O)C(=O)[O-]
- glycine [glycine zwitterion]: CHEBI:57305; formula C2H5NO2, charge 0; SMILES [NH3+]CC(=O)[O-]
Reaction SMILES (left to right): CC(C)[C@H]([NH3+])C(=O)[O-].[H]C(=O)C(=O)[O-]>>CC(C)C(=O)C(=O)[O-].[NH3+]CC(=O)[O-]
Status: approved, chemically balanced.

Literature: PMID:38593075

These participants make up RHEA:81627: L-valine + glyoxylate = 3-methyl-2-oxobutanoate + glycine
Specific form of: an L-alpha-amino acid + glyoxylate = a 2-oxocarboxylate + glycine (RHEA:81619)
